MYC (v-myc myelocytomatosis viral oncogene homolog (avian)) (part 1 of 3)
Signalling relations curated in SPIKE. Organism: Homo sapiens.

- Member of: Max-Myc (complex); Myc (family); MYC-Miz1 (complex); MYC-MAX-MIZ1 (complex)
- Upstream: MIR34C inhibits (-) MYC by mrna stability [Cannell 2010, PMID 20212154]
- Upstream: E2F5 inhibits (-) MYC by transcription regulation. Generated from Curie catalysis cre994 and reaction () [Calzone 2008, PMID 18319725]
- Upstream: E2F6 activates (+) MYC by transcription regulation. Generated from Curie catalysis cre1009 and reaction () [Calzone 2008, PMID 18319725]
- Upstream: ATAD2 activates (+) MYC by physical interaction [Ciro 2009, PMID 19843847]
- Upstream: CK2 activates (+) MYC by phosphorylation [Channavajhala 2002, PMID 12149649]
- Upstream: CDK2 activates (+) MYC by phosphorylation [Hydbring 2010, PMID 19966300]
- Upstream: HBP1 inhibits (-) MYC by physical interaction [Escamilla-Powers 2010, PMID 20008325]
- Upstream: TRRAP activates (+) MYC by physical interaction [Dai 2010, PMID 20194507]
- Upstream: FBXW7 inhibits (-) MYC by ubiquitination [Wei 2005, PMID 16023596]
- Upstream: E2F3 activates (+) MYC by transcription regulation. CDTYPE:UNKNOWN_TRANSITION
CELLDESIGNER_TYPE: TRANSCRIPTIONGenerated from Curie catalysis cre1074 and reaction (re1074) [Calzone 2008, PMID 18319725]
- Upstream: E2F2 activates (+) MYC by transcription regulation. CDTYPE:UNKNOWN_TRANSITION
CELLDESIGNER_TYPE: TRANSCRIPTIONGenerated from Curie catalysis cre1039 and reaction (re1039) [Calzone 2008, PMID 18319725]
- Upstream: MYC activates (+) MYC by transcription regulation. MYC putative target genes [Zeller 2006, PMID 17093053]
- Upstream: MAPK7 activates (+) MYC by phosphorylation [Rodriguez-Berriguete 2012, PMID 22046506] [English 1998, PMID 9461566]
- Upstream: MAPK8 regulates (effect not stated) MYC by phosphorylation. JNK pathway is selectively involved in the c-Myc-mediated apoptosis and that the apoptotic function of c-Myc is directly regulated by JNK pathway through phosphorylation at Ser-62 and Ser-71 [Noguchi 1999, PMID 10551811]
- Upstream: MIR34A inhibits (-) MYC. Luciferase activity assay [Cannell 2010, PMID 20212154]
- Upstream: PUF60 inhibits (-) MYC by transcription regulation [Hsiao 2010, PMID 20420426]
- Upstream: FUBP1 activates (+) MYC by transcription regulation [Kouzine 2004, PMID 15502847]
- Upstream: E2F4 inhibits (-) MYC by transcription regulation. Generated from Curie catalysis cre1141 and reaction (re1141) [Calzone 2008, PMID 18319725]
- Upstream: E2F1 activates (+) MYC by transcription regulation. Generated from Curie catalysis cre965 and reaction () [Calzone 2008, PMID 18319725]
- Upstream: STAT1 inhibits (-) MYC by transcription regulation. Seeminngly a co-repressor. [Ramana 2000, PMID 10637230]
- Upstream: AXIN1 activates (+) the regulation of MYC by PP2A by physical interaction, acting on MYC [Albihn 2010, PMID 20399964]
- Upstream: GSK3B inhibits (-) MYC by phosphorylation [Albihn 2010, PMID 20399964]
- Upstream: PP2A activates (+) MYC by dephosphorylation [Albihn 2010, PMID 20399964]
- Upstream: MIR145 inhibits (-) MYC. Immunostaining [Sachdeva 2009, PMID 19202062]
- Upstream: MYB activates (+) MYC by transcription regulation [Kanei-Ishii 2004, PMID 15082531]
- Upstream: COPS5 activates (+) MYC by physical interaction [Wei 2008, PMID 18926707]
- Upstream: KAT5 activates (+) MYC by acetylation [Wu 2009, PMID 19150978]
- Upstream: MYCBP activates (+) MYC by physical interaction [Xiong 2010, PMID 20562918]
- Upstream: SMARCB1 activates (+) MYC by physical interaction [Roberts 2004, PMID 14964309]
- Upstream: CDC73 inhibits (-) MYC by transcription regulation [Lin 2008, PMID 18987311]
- Upstream: LEF/TCF-BETA CATENIN activates (+) MYC by transcription regulation [Lim 2006, PMID 17132729]
- Upstream: MIR34B inhibits (-) MYC by mrna stability [Cannell 2010, PMID 20212154]
- Upstream: CREB1 activates (+) MYC by transcription regulation. CREB1 TF target genes [Sherman 2010, PMID 20864035]
- Upstream: ERK activates (+) MYC by phosphorylation [Lee 2008, PMID 18463697]
- Upstream: ZBTB16 regulates (effect not stated) MYC by transcription regulation [McConnell 2003, PMID 14645547]
- Upstream: E2F4-SMAD3 inhibits (-) MYC by transcription regulation [Gomis 2006, PMID 16959612]
- Upstream: SCF inhibits (-) MYC by ubiquitination [Bahram 2000, PMID 10706881] [Matsumoto 2006, PMID 16989775]
- Upstream: CDKN2A inhibits (-) MYC by physical interaction. ARF!! [Sherr 2006, PMID 16915296]
- Upstream: ZBTB16 activates (+) MYC by transcription regulation [Costoya 2008, PMID 18246121] [Doulatov 2009, PMID 19723763]
- Upstream: HUWE1 activates (+) MYC by ubiquitination [Sherr 2006, PMID 16915296]
- Upstream: FOXM1 regulates (effect not stated) MYC by transcription regulation [Wierstra 2007, PMID 17655499] [Ye 1999, PMID 10567581] [Wierstra 2006, PMID 16965535] [Wierstra 2007, PMID 17141659] [Wang 2001, PMID 11391529]
- Upstream: MIRLET7C inhibits (-) MYC [Koscianska 2007, PMID 17877811]
- Upstream: KMT2A activates (+) MYC [Sierra 2006, PMID 16510874] [Park 2010, PMID 20677832]
- Upstream: ELAVL1 inhibits (-) MYC by mrna stability [Kim 2009, PMID 19574298]
- Upstream: RPL11 inhibits (-) MYC by physical interaction [De 2010, PMID 21118123]
- Upstream: MIRLET7A1 inhibits (-) MYC by translational regulation [Kim 2009, PMID 19574298]
- Upstream: ESR1 activates (+) MYC by transcription regulation [Dubik 1987, PMID 3677090]
- Upstream: STAT regulates (effect not stated) MYC by transcription regulation. Extracted automatically from Kegg XML filespath:hsa04630
- Upstream: HNRNPK activates (+) MYC by transcription regulation [Takimoto 1993, PMID 8349701]
- Upstream: SIN3A complex inhibits (-) MYC [Chi 2010, PMID 20574448]
- Upstream: E2F1-3 activates (+) MYC by transcription regulation [Kel AE 2001, PMID 11491305]
- Downstream: MYC activates (+) PLA2G12A by transcription regulation. MYC putative target genes [Zeller 2006, PMID 17093053]
- Downstream: MYC inhibits (-) PLCB2 by transcription regulation. MYC putative target genes [Zeller 2006, PMID 17093053]
- Downstream: MYC inhibits (-) PIK3CD by transcription regulation. MYC putative target genes [Zeller 2006, PMID 17093053]
- Downstream: MYC inhibits (-) PIKFYVE by transcription regulation. MYC putative target genes [Zeller 2006, PMID 17093053]
- Downstream: MYC activates (+) DESI2 by transcription regulation. MYC putative target genes [Zeller 2006, PMID 17093053]
- Downstream: MYC inhibits (-) PNOC by transcription regulation. MYC putative target genes [Zeller 2006, PMID 17093053]
- Downstream: MYC inhibits (-) PLEK by transcription regulation. MYC putative target genes [Zeller 2006, PMID 17093053]
- Downstream: MYC inhibits (-) PLEKHF2 by transcription regulation. MYC putative target genes [Zeller 2006, PMID 17093053]
- Downstream: MYC activates (+) PNPO by transcription regulation. MYC putative target genes [Zeller 2006, PMID 17093053]
- Downstream: MYC activates (+) PIGL by transcription regulation. MYC putative target genes [Zeller 2006, PMID 17093053]
- Downstream: MYC activates (+) POLR3E by transcription regulation. MYC putative target genes [Zeller 2006, PMID 17093053]
- Downstream: MYC activates (+) POLR3G by transcription regulation. MYC putative target genes [Zeller 2006, PMID 17093053]
- Downstream: MYC activates (+) POM121 by transcription regulation. MYC putative target genes [Zeller 2006, PMID 17093053]
- Downstream: MYC activates (+) PPA1 by transcription regulation. MYC putative target genes [Zeller 2006, PMID 17093053]
- Downstream: MYC inhibits (-) PPM1A by transcription regulation. MYC putative target genes [Zeller 2006, PMID 17093053]
- Downstream: MYC activates (+) PPRC1 by transcription regulation. MYC putative target genes [Zeller 2006, PMID 17093053]
- Downstream: MYC activates (+) PRCC by transcription regulation. MYC putative target genes [Zeller 2006, PMID 17093053]
- Downstream: MYC inhibits (-) PREX1 by transcription regulation. MYC putative target genes [Zeller 2006, PMID 17093053]
- Downstream: MYC activates (+) POLR2I by transcription regulation. MYC putative target genes [Zeller 2006, PMID 17093053]
- Downstream: MYC activates (+) POLR1B by transcription regulation. MYC putative target genes [Zeller 2006, PMID 17093053]
- Downstream: MYC activates (+) SCO2 by transcription regulation. MYC putative target genes [Zeller 2006, PMID 17093053]
- Downstream: MYC activates (+) SCAP by transcription regulation. MYC putative target genes [Zeller 2006, PMID 17093053]
- Downstream: MYC activates (+) SDF2L1 by transcription regulation. MYC putative target genes [Zeller 2006, PMID 17093053]
- Downstream: MYC activates (+) ENTR1 by transcription regulation. MYC putative target genes [Zeller 2006, PMID 17093053]
- Downstream: MYC activates (+) RUVBL1 by transcription regulation. MYC putative target genes [Zeller 2006, PMID 17093053]
- Downstream: MYC activates (+) SAP30 by transcription regulation. MYC putative target genes [Zeller 2006, PMID 17093053]
- Downstream: MYC activates (+) SAE1 by transcription regulation. MYC putative target genes [Zeller 2006, PMID 17093053]
- Downstream: MYC activates (+) SDHA by transcription regulation. MYC putative target genes [Zeller 2006, PMID 17093053]
- Downstream: MYC inhibits (-) SEC14L1 by transcription regulation. MYC putative target genes [Zeller 2006, PMID 17093053]
- Downstream: MYC inhibits (-) SEC61A2 by transcription regulation. MYC putative target genes [Zeller 2006, PMID 17093053]
- Downstream: MYC activates (+) SFPQ by transcription regulation. MYC putative target genes [Zeller 2006, PMID 17093053]
- Downstream: MYC inhibits (-) SF1 by transcription regulation. MYC putative target genes [Zeller 2006, PMID 17093053]
- Downstream: MYC inhibits (-) SETBP1 by transcription regulation. MYC putative target genes [Zeller 2006, PMID 17093053]
- Downstream: MYC inhibits (-) SESTD1 by transcription regulation. MYC putative target genes [Zeller 2006, PMID 17093053]
- Downstream: MYC activates (+) SERPINF1 by transcription regulation. MYC putative target genes [Zeller 2006, PMID 17093053]
- Downstream: MYC activates (+) SEPHS1 by transcription regulation. MYC putative target genes [Zeller 2006, PMID 17093053]
- Downstream: MYC inhibits (-) SEMA6A by transcription regulation. MYC putative target genes [Zeller 2006, PMID 17093053]
- Downstream: MYC inhibits (-) SEMA4D by transcription regulation. MYC putative target genes [Zeller 2006, PMID 17093053]
- Downstream: MYC activates (+) TRA2B by transcription regulation. MYC putative target genes [Zeller 2006, PMID 17093053]
- Downstream: MYC activates (+) SFXN4 by transcription regulation. MYC putative target genes [Zeller 2006, PMID 17093053]
- Downstream: MYC inhibits (-) SGPP2 by transcription regulation. MYC putative target genes [Zeller 2006, PMID 17093053]
- Downstream: MYC activates (+) SHMT1 by transcription regulation. MYC putative target genes [Zeller 2006, PMID 17093053]
- Downstream: MYC inhibits (-) FBXW4 by transcription regulation. MYC putative target genes [Zeller 2006, PMID 17093053]
- Downstream: MYC inhibits (-) SKIL by transcription regulation. MYC putative target genes [Zeller 2006, PMID 17093053]
- Downstream: MYC inhibits (-) ST3GAL5 by transcription regulation. MYC putative target genes [Zeller 2006, PMID 17093053]
- Downstream: MYC activates (+) SLC11A2 by transcription regulation. MYC putative target genes [Zeller 2006, PMID 17093053]
- Downstream: MYC inhibits (-) SLA by transcription regulation. MYC putative target genes [Zeller 2006, PMID 17093053]
- Downstream: MYC inhibits (-) SLC16A6 by transcription regulation. MYC putative target genes [Zeller 2006, PMID 17093053]
- Downstream: MYC activates (+) SLC16A1 by transcription regulation. MYC putative target genes [Zeller 2006, PMID 17093053]
- Downstream: MYC activates (+) SLC19A1 by transcription regulation. MYC putative target genes [Zeller 2006, PMID 17093053]
- Downstream: MYC activates (+) SLC27A4 by transcription regulation. MYC putative target genes [Zeller 2006, PMID 17093053]
- Downstream: MYC activates (+) SLC25A13 by transcription regulation. MYC putative target genes [Zeller 2006, PMID 17093053]
- Downstream: MYC activates (+) SLC35F2 by transcription regulation. MYC putative target genes [Zeller 2006, PMID 17093053]
- Downstream: MYC activates (+) SLC30A5 by transcription regulation. MYC putative target genes [Zeller 2006, PMID 17093053]
- Downstream: MYC inhibits (-) SLC2A5 by transcription regulation. MYC putative target genes [Zeller 2006, PMID 17093053]
- Downstream: MYC activates (+) SLC2A4RG by transcription regulation. MYC putative target genes [Zeller 2006, PMID 17093053]
- Downstream: MYC activates (+) SLC7A5 by transcription regulation. MYC putative target genes [Zeller 2006, PMID 17093053]
- Downstream: MYC activates (+) SLC3A2 by transcription regulation. MYC putative target genes [Zeller 2006, PMID 17093053]
- Downstream: MYC activates (+) SLC39A8 by transcription regulation. MYC putative target genes [Zeller 2006, PMID 17093053]
- Downstream: MYC activates (+) SLC39A3 by transcription regulation. MYC putative target genes [Zeller 2006, PMID 17093053]
- Downstream: MYC inhibits (-) PRKCE by transcription regulation. MYC putative target genes [Zeller 2006, PMID 17093053]
- Downstream: MYC inhibits (-) PRKD2 by transcription regulation. MYC putative target genes [Zeller 2006, PMID 17093053]
- Downstream: MYC activates (+) PARL by transcription regulation. MYC putative target genes [Zeller 2006, PMID 17093053]
- Downstream: MYC activates (+) PTMA by transcription regulation. MYC putative target genes [Zeller 2006, PMID 17093053]
- Downstream: MYC activates (+) JAG2 by transcription regulation [Yustein 2010, PMID 20133585]
- Downstream: MYC inhibits (-) PTK2B by transcription regulation. MYC putative target genes [Zeller 2006, PMID 17093053]
- Downstream: MYC activates (+) PTP4A1 by transcription regulation. MYC putative target genes [Zeller 2006, PMID 17093053]
- Downstream: MYC activates (+) MIR9-1 by transcription regulation [Ma 2010, PMID 20173740]
- Downstream: MYC activates (+) PSMD12 by transcription regulation. MYC putative target genes [Zeller 2006, PMID 17093053]
- Downstream: MYC activates (+) PSMB5 by transcription regulation. MYC putative target genes [Zeller 2006, PMID 17093053]
- Downstream: MYC inhibits (-) PSTPIP1 by transcription regulation. MYC putative target genes [Zeller 2006, PMID 17093053]
- Downstream: MYC activates (+) PSPH by transcription regulation. MYC putative target genes [Zeller 2006, PMID 17093053]
- Downstream: MYC inhibits (-) PTPRG by transcription regulation. MYC putative target genes [Zeller 2006, PMID 17093053]
- Downstream: MYC activates (+) PWP1 by transcription regulation. MYC putative target genes [Zeller 2006, PMID 17093053]
- Downstream: MYC inhibits (-) PTPN9 by transcription regulation. MYC putative target genes [Zeller 2006, PMID 17093053]
- Downstream: MYC inhibits (-) PTPRC by transcription regulation. MYC putative target genes [Zeller 2006, PMID 17093053]
- Downstream: MYC activates (+) RAD54L by transcription regulation. MYC putative target genes [Zeller 2006, PMID 17093053]
- Downstream: MYC inhibits (-) RAD51B by transcription regulation. MYC putative target genes [Zeller 2006, PMID 17093053]
- Downstream: MYC activates (+) RAD23A by transcription regulation. MYC putative target genes [Zeller 2006, PMID 17093053]
- Downstream: MYC activates (+) RAC3 by transcription regulation. MYC putative target genes [Zeller 2006, PMID 17093053]
- Downstream: MYC activates (+) RABGGTB by transcription regulation. MYC putative target genes [Zeller 2006, PMID 17093053]
- Downstream: MYC activates (+) QTRT1 by transcription regulation. MYC putative target genes [Zeller 2006, PMID 17093053]
- Downstream: MYC inhibits (-) RFTN1 by transcription regulation. MYC putative target genes [Zeller 2006, PMID 17093053]
- Downstream: MYC activates (+) RALA by transcription regulation. MYC putative target genes [Zeller 2006, PMID 17093053]
- Downstream: MYC inhibits (-) RALB by transcription regulation. MYC putative target genes [Zeller 2006, PMID 17093053]
- Downstream: MYC inhibits (-) RALGPS1 by transcription regulation. MYC putative target genes [Zeller 2006, PMID 17093053]
- Downstream: MYC activates (+) RANGAP1 by transcription regulation. MYC putative target genes [Zeller 2006, PMID 17093053]
- Downstream: MYC activates (+) RARS1 by transcription regulation. MYC putative target genes [Zeller 2006, PMID 17093053]
- Downstream: MYC inhibits (-) RAPGEF1 by transcription regulation. MYC putative target genes [Zeller 2006, PMID 17093053]
- Downstream: MYC inhibits (-) RASSF2 by transcription regulation. MYC putative target genes [Zeller 2006, PMID 17093053]
- Downstream: MYC inhibits (-) RASGRP2 by transcription regulation. MYC putative target genes [Zeller 2006, PMID 17093053]
- Downstream: MYC activates (+) RBM14 by transcription regulation. MYC putative target genes [Zeller 2006, PMID 17093053]
- Downstream: MYC inhibits (-) RBMS3 by transcription regulation. MYC putative target genes [Zeller 2006, PMID 17093053]
- Downstream: MYC activates (+) RBMX by transcription regulation. MYC putative target genes [Zeller 2006, PMID 17093053]
- Downstream: MYC inhibits (-) RGS1 by transcription regulation. MYC putative target genes [Zeller 2006, PMID 17093053]
- Downstream: MYC inhibits (-) RGS19 by transcription regulation. MYC putative target genes [Zeller 2006, PMID 17093053]
- Downstream: MYC inhibits (-) RECK by transcription regulation. MYC putative target genes [Zeller 2006, PMID 17093053]
- Downstream: MYC activates (+) RFT1 by transcription regulation. MYC putative target genes [Zeller 2006, PMID 17093053]
- Downstream: MYC inhibits (-) RPS6KA5 by transcription regulation. MYC putative target genes [Zeller 2006, PMID 17093053]
- Downstream: MYC inhibits (-) ROR1 by transcription regulation. MYC putative target genes [Zeller 2006, PMID 17093053]
- Downstream: MYC inhibits (-) RBM39 by transcription regulation. MYC putative target genes [Zeller 2006, PMID 17093053]
- Downstream: MYC inhibits (-) RUFY3 by transcription regulation. MYC putative target genes [Zeller 2006, PMID 17093053]
- Downstream: MYC inhibits (-) N4BP2L2 by transcription regulation. MYC putative target genes [Zeller 2006, PMID 17093053]
- Downstream: MYC activates (+) PFDN2 by transcription regulation. MYC putative target genes [Zeller 2006, PMID 17093053]
- Downstream: MYC inhibits (-) CDK14 by transcription regulation. MYC putative target genes [Zeller 2006, PMID 17093053]
- Downstream: MYC activates (+) PGAM1 by transcription regulation. MYC putative target genes [Zeller 2006, PMID 17093053]
- Downstream: MYC activates (+) PGAP1 by transcription regulation. MYC putative target genes [Zeller 2006, PMID 17093053]
- Downstream: MYC inhibits (-) PHF11 by transcription regulation. MYC putative target genes [Zeller 2006, PMID 17093053]
- Downstream: MYC activates (+) JADE1 by transcription regulation. MYC putative target genes [Zeller 2006, PMID 17093053]
- Downstream: MYC inhibits (-) PDE7A by transcription regulation. MYC putative target genes [Zeller 2006, PMID 17093053]
- Downstream: MYC inhibits (-) PEA15 by transcription regulation. MYC putative target genes [Zeller 2006, PMID 17093053]
- Downstream: MYC activates (+) PELO by transcription regulation. MYC putative target genes [Zeller 2006, PMID 17093053]
- Downstream: MYC activates (+) PAICS by transcription regulation. MYC putative target genes [Zeller 2006, PMID 17093053]
- Downstream: MYC inhibits (-) PAX5 by transcription regulation. MYC putative target genes [Zeller 2006, PMID 17093053]
- Downstream: MYC activates (+) POLR1E by transcription regulation. MYC putative target genes [Zeller 2006, PMID 17093053]
- Downstream: MYC activates (+) PAFAH1B3 by transcription regulation. MYC putative target genes [Zeller 2006, PMID 17093053]
- Downstream: MYC inhibits (-) PCDH9 by transcription regulation. MYC putative target genes [Zeller 2006, PMID 17093053]
- Downstream: MYC inhibits (-) PCSK7 by transcription regulation. MYC putative target genes [Zeller 2006, PMID 17093053]
- Downstream: MYC activates (+) NAMPT by transcription regulation. MYC putative target genes [Zeller 2006, PMID 17093053]
- Downstream: MYC activates (+) PCCB by transcription regulation. MYC putative target genes [Zeller 2006, PMID 17093053]
- Downstream: MYC activates (+) PA2G4 by transcription regulation. MYC putative target genes [Zeller 2006, PMID 17093053]
- Downstream: MYC inhibits (-) PACS1 by transcription regulation. MYC putative target genes [Zeller 2006, PMID 17093053]
- Downstream: MYC activates (+) NOP58 by transcription regulation. MYC putative target genes [Zeller 2006, PMID 17093053]
- Downstream: MYC activates (+) NOLC1 by transcription regulation. MYC putative target genes [Zeller 2006, PMID 17093053]
- Downstream: MYC activates (+) NPHP4 by transcription regulation. MYC putative target genes [Zeller 2006, PMID 17093053]
- Downstream: MYC activates (+) NPDC1 by transcription regulation. MYC putative target genes [Zeller 2006, PMID 17093053]
- Downstream: MYC activates (+) NPM3 by transcription regulation. MYC putative target genes [Zeller 2006, PMID 17093053]
- Downstream: MYC activates (+) NPM1 by transcription regulation. MYC putative target genes [Zeller 2006, PMID 17093053]
- Downstream: MYC inhibits (-) NR4A1 by transcription regulation. MYC putative target genes [Zeller 2006, PMID 17093053]
- Downstream: MYC inhibits (-) NR3C1 by transcription regulation. MYC putative target genes [Zeller 2006, PMID 17093053]
- Downstream: MYC inhibits (-) NRDC by transcription regulation. MYC putative target genes [Zeller 2006, PMID 17093053]
- Downstream: MYC activates (+) YBX1 by transcription regulation. MYC putative target genes [Zeller 2006, PMID 17093053]
- Downstream: MYC inhibits (-) OLFML2A by transcription regulation. MYC putative target genes [Zeller 2006, PMID 17093053]
- Downstream: MYC inhibits (-) OAS1 by transcription regulation. MYC putative target genes [Zeller 2006, PMID 17093053]
- Downstream: MYC activates (+) NUP155 by transcription regulation. MYC putative target genes [Zeller 2006, PMID 17093053]
- Downstream: MYC activates (+) NUP153 by transcription regulation. MYC putative target genes [Zeller 2006, PMID 17093053]
- Downstream: MYC inhibits (-) OXTR by transcription regulation. MYC putative target genes [Zeller 2006, PMID 17093053]
- Downstream: MYC inhibits (-) OSBPL10 by transcription regulation. MYC putative target genes [Zeller 2006, PMID 17093053]
- Downstream: MYC inhibits (-) OPTN by transcription regulation. MYC putative target genes [Zeller 2006, PMID 17093053]
- Downstream: MYC activates (+) SIGMAR1 by transcription regulation. MYC putative target genes [Zeller 2006, PMID 17093053]
- Downstream: MYC inhibits (-) NUMB by transcription regulation. MYC putative target genes [Zeller 2006, PMID 17093053]
- Downstream: MYC activates (+) RPRD1A by transcription regulation. MYC putative target genes [Zeller 2006, PMID 17093053]
- Downstream: MYC activates (+) NANS by transcription regulation. MYC putative target genes [Zeller 2006, PMID 17093053]
- Downstream: MYC inhibits (-) NAGK by transcription regulation. MYC putative target genes [Zeller 2006, PMID 17093053]
- Downstream: MYC activates (+) NUCLEOLIN by transcription regulation. MYC putative target genes [Zeller 2006, PMID 17093053]
- Downstream: MYC activates (+) NASP by transcription regulation. MYC putative target genes [Zeller 2006, PMID 17093053]
- Downstream: MYC inhibits (-) MYO1G by transcription regulation. MYC putative target genes [Zeller 2006, PMID 17093053]
- Downstream: MYC inhibits (-) MYO1C by transcription regulation. MYC putative target genes [Zeller 2006, PMID 17093053]
- Downstream: MYC inhibits (-) NCOA2 by transcription regulation. MYC putative target genes [Zeller 2006, PMID 17093053]
- Downstream: MYC inhibits (-) NCOA3 by transcription regulation. MYC putative target genes [Zeller 2006, PMID 17093053]
- Downstream: MYC activates (+) NDUFB6 by transcription regulation. MYC putative target genes [Zeller 2006, PMID 17093053]
- Downstream: MYC inhibits (-) NEDD4L by transcription regulation. MYC putative target genes [Zeller 2006, PMID 17093053]
- Downstream: MYC activates (+) NME4 by transcription regulation. MYC putative target genes [Zeller 2006, PMID 17093053]
- Downstream: MYC activates (+) NME1 by transcription regulation. MYC putative target genes [Zeller 2006, PMID 17093053] [Godfried 2002, PMID 11960382]
- Downstream: MYC activates (+) NIN by transcription regulation. MYC putative target genes [Zeller 2006, PMID 17093053]
- Downstream: MYC activates (+) TMEM147 by transcription regulation. MYC putative target genes [Zeller 2006, PMID 17093053]
- Downstream: MYC inhibits (-) NFKB2 by transcription regulation. MYC putative target genes [Zeller 2006, PMID 17093053]
- Downstream: MYC inhibits (-) NFATC1 by transcription regulation. MYC putative target genes [Zeller 2006, PMID 17093053]
- Downstream: MYC inhibits (-) NES by transcription regulation. MYC putative target genes [Zeller 2006, PMID 17093053]
- Downstream: MYC activates (+) NHP2 by transcription regulation. MYC putative target genes [Zeller 2006, PMID 17093053]
- Downstream: MYC inhibits (-) NMI by transcription regulation. MYC putative target genes [Zeller 2006, PMID 17093053]
- Downstream: MYC activates (+) NOL6 by transcription regulation. MYC putative target genes [Zeller 2006, PMID 17093053]
- Downstream: MYC activates (+) proliferation by transcription regulation [Krysov 2011, PMID 22086413]
- Downstream: MYC activates (+) MRPL1 by transcription regulation. MYC putative target genes [Zeller 2006, PMID 17093053]
- Downstream: MYC activates (+) MRPL2 by transcription regulation. MYC putative target genes [Zeller 2006, PMID 17093053]
- Downstream: MYC activates (+) MRPL23 by transcription regulation. MYC putative target genes [Zeller 2006, PMID 17093053]
- Downstream: MYC activates (+) MRPL32 by transcription regulation. MYC putative target genes [Zeller 2006, PMID 17093053]
- Downstream: MYC activates (+) MRPL39 by transcription regulation. MYC putative target genes [Zeller 2006, PMID 17093053]
- Downstream: MYC activates (+) MRPL37 by transcription regulation. MYC putative target genes [Zeller 2006, PMID 17093053]
- Downstream: MYC activates (+) MRPS18B by transcription regulation. MYC putative target genes [Zeller 2006, PMID 17093053]
- Downstream: MYC activates (+) MRPL48 by transcription regulation. MYC putative target genes [Zeller 2006, PMID 17093053]
- Downstream: MYC activates (+) MRPS28 by transcription regulation. MYC putative target genes [Zeller 2006, PMID 17093053]
- Downstream: MYC activates (+) MRPS27 by transcription regulation. MYC putative target genes [Zeller 2006, PMID 17093053]
- Downstream: MYC activates (+) MSH2 by transcription regulation. MYC putative target genes [Zeller 2006, PMID 17093053]
- Downstream: MYC activates (+) MTHFD1L by transcription regulation. MYC putative target genes [Zeller 2006, PMID 17093053]
- Downstream: MYC inhibits (-) MTM1 by transcription regulation. MYC putative target genes [Zeller 2006, PMID 17093053]
- Downstream: MYC inhibits (-) MSL3 by transcription regulation. MYC putative target genes [Zeller 2006, PMID 17093053]
- Downstream: MYC activates (+) MTAP by transcription regulation. MYC putative target genes [Zeller 2006, PMID 17093053]
- Downstream: MYC activates (+) MYC by transcription regulation. MYC putative target genes [Zeller 2006, PMID 17093053]
- Downstream: MYC activates (+) MXI1 by transcription regulation. MYC putative target genes [Zeller 2006, PMID 17093053]
- Downstream: MYC activates (+) MTX2 by transcription regulation. MYC putative target genes [Zeller 2006, PMID 17093053]
- Downstream: MYC inhibits (-) MTSS1 by transcription regulation. MYC putative target genes [Zeller 2006, PMID 17093053]
- Downstream: MYC activates (+) MYO1B by transcription regulation. MYC putative target genes [Zeller 2006, PMID 17093053]
- Downstream: MYC activates (+) MFNG by transcription regulation. MYC putative target genes [Zeller 2006, PMID 17093053]
- Downstream: MYC inhibits (-) MGAT4A by transcription regulation. MYC putative target genes [Zeller 2006, PMID 17093053]
- Downstream: MYC activates (+) TMEM167A by transcription regulation. MYC putative target genes [Zeller 2006, PMID 17093053]
- Downstream: MYC activates (+) OXNAD1 by transcription regulation. MYC putative target genes [Zeller 2006, PMID 17093053]
- Downstream: MYC activates (+) LRRC34 by transcription regulation. MYC putative target genes [Zeller 2006, PMID 17093053]
- Downstream: MYC activates (+) AUNIP by transcription regulation. MYC putative target genes [Zeller 2006, PMID 17093053]
- Downstream: MYC activates (+) C19orf48P by transcription regulation. MYC putative target genes [Zeller 2006, PMID 17093053]